Caption: (A) Metabolic pathway for triphenyl phosphate degradation in Sphingobium sp. TCM1. (B) Structures of diesters derived from common organophosphate flame-retardants, industrial compounds and insecticides. (C) Corresponding monoesters to diesters shown in part B
Paper: PHP-Family Diesterase
from Novosphingobium with Broad Specificity and High
Catalytic Efficiency against Organophosphate
Flame-Retardant Derived Diesters. Preston Garner, et al. Biochemistry. 2024 Dec 17;63(24). PMC11656708, F1
Pathway figure: Metabolic pathway for triphenyl phosphate degradation in Sphingobium sp
